Nicotine (part 2 of 6)
Homo sapiens, Comparative Toxicogenomics Database, MeSH D009538

- 5-iodo-3-((3,5-dibromo-4-hydroxyphenyl)methylene)-2-indolinone inhibits the reaction [Nicotine results in increased expression of CHRNA5 protein] (PMID 18450646)
- alpha-conotoxin MII inhibits the reaction [Nicotine results in increased expression of CHRNA5 mRNA] (PMID 18450646)
- alpha-conotoxin MII inhibits the reaction [Nicotine results in increased expression of CHRNA5 protein] (PMID 18450646)
- CHRNA5 gene polymorphism results in increased susceptibility to Nicotine (PMID 18519132)
- CHRNA5 mutant form inhibits the reaction [Nicotine results in increased expression of HIF1A protein] (PMID 24793809)
- CHRNA5 mutant form inhibits the reaction [Nicotine results in increased expression of VEGFA protein] (PMID 24793809)
- CHRNA5 protein affects the reaction [Nicotine results in increased expression of NLRP3 protein] (PMID 35131329)
- CHRNA5 protein affects the reaction [Nicotine results in increased phosphorylation of STAT3 protein] (PMID 35131329)
- CHRNA5 protein affects the reaction [Nicotine results in increased secretion of IL18 protein] (PMID 35131329)
- CHRNA5 protein affects the reaction [Nicotine results in increased secretion of IL1B protein] (PMID 35131329)
- CHRNA7 protein affects the reaction [Nicotine results in increased expression of CHRNA5 mRNA] (PMID 18450646)
- CHRNA7 protein affects the reaction [Nicotine results in increased expression of CHRNA5 protein] (PMID 18450646)
- Go 6976 inhibits the reaction [Nicotine results in increased expression of CHRNA5 mRNA] (PMID 18450646)
- Go 6976 inhibits the reaction [Nicotine results in increased expression of CHRNA5 protein] (PMID 18450646)
- KN 62 inhibits the reaction [Nicotine results in increased expression of CHRNA5 mRNA] (PMID 18450646)
- KN 62 inhibits the reaction [Nicotine results in increased expression of CHRNA5 protein] (PMID 18450646)
- manumycin inhibits the reaction [Nicotine results in increased expression of CHRNA5 mRNA] (PMID 18450646)
- manumycin inhibits the reaction [Nicotine results in increased expression of CHRNA5 protein] (PMID 18450646)
- Mecamylamine inhibits the reaction [Nicotine results in increased expression of CHRNA5 protein] (PMID 18450646)
- 1,2-bis(2-aminophenoxy)ethane N,N,N',N'-tetraacetic acid acetoxymethyl ester inhibits the reaction [Nicotine results in increased expression of CHRNA7 mRNA] (PMID 18450646)
- 1,2-bis(2-aminophenoxy)ethane N,N,N',N'-tetraacetic acid acetoxymethyl ester inhibits the reaction [Nicotine results in increased expression of CHRNA7 protein] (PMID 18450646)
- 1-(5-chloro-2,4-dimethoxyphenyl)-3-(5-methylisoxazol-3-yl)urea promotes the reaction [Nicotine affects the activity of CHRNA7 protein] (PMID 29248576)
- 1-(5-chloro-2,4-dimethoxyphenyl)-3-(5-methylisoxazol-3-yl)urea promotes the reaction [Nicotine results in increased activity of CHRNA7 protein] (PMID 29191791)
- 4-(4-fluorophenyl)-2-(4-hydroxyphenyl)-5-(4-pyridyl)imidazole inhibits the reaction [Nicotine results in increased expression of CHRNA7 mRNA] (PMID 18450646)
- 4-(4-fluorophenyl)-2-(4-hydroxyphenyl)-5-(4-pyridyl)imidazole inhibits the reaction [Nicotine results in increased expression of CHRNA7 protein] (PMID 18450646)
- Bungarotoxins inhibits the reaction [Nicotine binds to and results in increased activity of CHRNA7 protein] (PMID 12626641)
- Bungarotoxins inhibits the reaction [Nicotine results in increased expression of CHRNA7 protein] (PMID 18450646, 35929799)
- CHRNA7 affects the reaction [Nicotine results in decreased expression of SLBP protein] (PMID 35929799)
- CHRNA7 affects the reaction [Nicotine results in increased expression of CSNK2A1 protein] (PMID 35929799)
- CHRNA7 protein affects the reaction [Nicotine promotes the reaction [RB1 protein binds to RAF1 protein]] (PMID 16862215)
- CHRNA7 protein affects the reaction [Nicotine results in increased expression of GATA2 mRNA] (PMID 18450646)
- CHRNA7 protein affects the reaction [Nicotine results in increased expression of GATA2 protein] (PMID 18450646)
- CHRNA7 protein mutant form results in increased susceptibility to Nicotine (PMID 10082212)
- GATA2 protein affects the reaction [Nicotine results in increased expression of CHRNA7 mRNA] (PMID 18450646)
- GATA2 protein affects the reaction [Nicotine results in increased expression of CHRNA7 protein] (PMID 18450646)
- [GATA4 co-treated with GATA6] affects the reaction [Nicotine results in increased expression of CHRNA7 mRNA] (PMID 24089524)
- KN 62 inhibits the reaction [Nicotine results in increased expression of CHRNA7 mRNA] (PMID 18450646)
- KN 62 inhibits the reaction [Nicotine results in increased expression of CHRNA7 protein] (PMID 18450646)
- MB327 analog promotes the reaction [Nicotine affects the activity of CHRNA7 protein] (PMID 29248576)
- MB327 promotes the reaction [Nicotine affects the activity of CHRNA7 protein] (PMID 29248576)
- MB327 promotes the reaction [Nicotine results in increased activity of CHRNA7 protein] (PMID 29191791)
- [methyllycaconitine binds to and results in decreased activity of CHRNA7 protein] inhibits the reaction [Nicotine results in increased abundance of Epinephrine] (PMID 17498763)
- [methyllycaconitine binds to and results in decreased activity of CHRNA7 protein] inhibits the reaction [Nicotine results in increased expression of DBH mRNA] (PMID 17498763)
- [methyllycaconitine binds to and results in decreased activity of CHRNA7 protein] inhibits the reaction [Nicotine results in increased expression of TH mRNA] (PMID 17498763)
- [methyllycaconitine binds to and results in decreased activity of CHRNA7 protein] inhibits the reaction [Nicotine results in increased phosphorylation of MAPK1 protein] (PMID 18448488)
- [methyllycaconitine binds to and results in decreased activity of CHRNA7 protein] inhibits the reaction [Nicotine results in increased phosphorylation of MAPK3 protein] (PMID 18448488)
- [methyllycaconitine binds to and results in decreased activity of CHRNA7 protein] inhibits the reaction [Nicotine results in increased phosphorylation of STAT3 protein] (PMID 18448488)
- methyllycaconitine inhibits the reaction [Nicotine binds to and results in increased activity of CHRNA7 protein] (PMID 12626641)
- methyllycaconitine promotes the reaction [[Nicotine results in increased activity of CHRNA7 protein] which results in increased transport of Calcium] (PMID 17709503)
- Nicotine binds to and results in increased activity of CHRNA7 protein (PMID 12626641, 9336329)
- Nicotine inhibits the reaction [Bungarotoxins binds to CHRNA7 protein] (PMID 10216184, 9336329)
- Nicotine promotes the reaction [[GATA4 protein binds to SP1 protein] which binds to CHRNA7 protein] (PMID 24089524)
- Nicotine promotes the reaction [GATA6 protein binds to GATA4 protein binds to SP1 protein binds to CHRNA7 promoter] (PMID 24089524)
- Nicotine promotes the reaction [[GATA6 protein binds to SP1 protein] which binds to CHRNA7 protein] (PMID 24089524)
- [Nicotine results in increased activity of CHRNA7 protein] which results in increased transport of Calcium (PMID 17709503)
- Nicotine results in increased expression of and results in increased phosphorylation of CHRNA7 protein (PMID 17709503)
- Pyridinium Compounds analog promotes the reaction [Nicotine results in increased activity of CHRNA7 protein] (PMID 29191791)
- [Nicotine co-treated with 4-(N-methyl-N-nitrosamino)-1-(3-pyridyl)-1-butanone] results in increased expression of CHRNA9 protein (PMID 30259641)
- alpha-cobratoxin inhibits the reaction [Nicotine results in decreased expression of CNTN1 mRNA] (PMID 12588870)
- alpha-cobratoxin inhibits the reaction [Nicotine results in increased expression of CNTN1 mRNA] (PMID 16949557)
- Mecamylamine inhibits the reaction [Nicotine results in decreased expression of CNTN1 mRNA] (PMID 12588870)
- Mecamylamine inhibits the reaction [Nicotine results in increased expression of CNTN1 mRNA] (PMID 16949557)
- Tubocurarine inhibits the reaction [Nicotine results in decreased expression of CNTN1 mRNA] (PMID 12588870)
- Tubocurarine inhibits the reaction [Nicotine results in increased expression of CNTN1 mRNA] (PMID 16949557)
- NLRP3 protein affects the reaction [Nicotine results in decreased expression of COL2A1 mRNA] (PMID 39098741)
- CREB1 protein promotes the reaction [Nicotine results in increased expression of MMP7 mRNA] (PMID 25847246)
- Nicotine results in increased expression of and results in increased secretion of CSF2 protein (PMID 18082304)
- Tubocurarine inhibits the reaction [Nicotine results in increased secretion of CSF2 protein] (PMID 9606035)
- CSNK2A1 affects the reaction [Nicotine results in decreased expression of SLBP protein] (PMID 35929799)
- nuciferine inhibits the reaction [Nicotine results in increased expression of CTNNB1 protein] (PMID 25698245)
- 1,2-bis(2-aminophenoxy)ethane N,N,N',N'-tetraacetic acid acetoxymethyl ester inhibits the reaction [Nicotine promotes the reaction [IL1B protein results in increased expression of CXCL8 protein]] (PMID 22119045)
- 2-(2-amino-3-methoxyphenyl)-4H-1-benzopyran-4-one inhibits the reaction [Nicotine results in increased expression of CXCL8 mRNA] (PMID 34890707)
- 2-(2-amino-3-methoxyphenyl)-4H-1-benzopyran-4-one inhibits the reaction [Nicotine results in increased secretion of CXCL8 protein] (PMID 34890707)
- 3-(4-methylphenylsulfonyl)-2-propenenitrile inhibits the reaction [Nicotine results in increased expression of CXCL8 mRNA] (PMID 34890707)
- 3-(4-methylphenylsulfonyl)-2-propenenitrile inhibits the reaction [Nicotine results in increased secretion of CXCL8 protein] (PMID 34890707)
- Acetylcysteine inhibits the reaction [Nicotine results in increased expression of CXCL8 mRNA] (PMID 34890707)
- Acetylcysteine inhibits the reaction [Nicotine results in increased secretion of CXCL8 protein] (PMID 34890707)
- diphenyleneiodonium inhibits the reaction [Nicotine results in increased expression of CXCL8 mRNA] (PMID 34890707)
- diphenyleneiodonium inhibits the reaction [Nicotine results in increased secretion of CXCL8 protein] (PMID 34890707)
- [Lipopolysaccharides co-treated with Nicotine] results in increased expression of CXCL8 mRNA (PMID 23199342)
- [Lipopolysaccharides co-treated with Nicotine] results in increased secretion of CXCL8 protein (PMID 23199342)
- Nicotine promotes the reaction [IL1B protein results in increased expression of CXCL8 mRNA] (PMID 22119045)
- Nicotine promotes the reaction [IL1B protein results in increased expression of CXCL8 protein] (PMID 22119045)
- Nicotine promotes the reaction [IL1B protein results in increased secretion of CXCL8 protein] (PMID 22119045)
- Nicotine promotes the reaction [Lipopolysaccharides results in increased expression of CXCL8 mRNA] (PMID 22119045)
- Nicotine results in increased expression of and results in increased secretion of CXCL8 protein (PMID 34890707)
- Resveratrol inhibits the reaction [[Lipopolysaccharides co-treated with Nicotine] results in increased expression of CXCL8 mRNA] (PMID 23199342)
- Resveratrol inhibits the reaction [[Lipopolysaccharides co-treated with Nicotine] results in increased secretion of CXCL8 protein] (PMID 23199342)
- SB 203580 inhibits the reaction [Nicotine results in increased expression of CXCL8 mRNA] (PMID 34890707)
- SB 203580 inhibits the reaction [Nicotine results in increased secretion of CXCL8 protein] (PMID 34890707)
- SIRT1 protein inhibits the reaction [[Lipopolysaccharides co-treated with Nicotine] results in increased expression of CXCL8 mRNA] (PMID 23199342)
- SR 11302 inhibits the reaction [Nicotine results in increased expression of CXCL8 mRNA] (PMID 34890707)
- SR 11302 inhibits the reaction [Nicotine results in increased secretion of CXCL8 protein] (PMID 34890707)
- Tubocurarine inhibits the reaction [Nicotine promotes the reaction [IL1B protein results in increased expression of CXCL8 mRNA]] (PMID 22119045)
- Tubocurarine inhibits the reaction [Nicotine promotes the reaction [IL1B protein results in increased secretion of CXCL8 protein]] (PMID 22119045)
- U 0126 inhibits the reaction [Nicotine promotes the reaction [IL1B protein results in increased expression of CXCL8 protein]] (PMID 22119045)
- [Mecamylamine co-treated with Dihydro-beta-Erythroidine co-treated with Bungarotoxins] inhibits the reaction [Nicotine results in increased expression of CXCR4 protein] (PMID 20457658)
- Nicotine inhibits the reaction [1-Methyl-4-phenylpyridinium affects the localization of CYCS protein] (PMID 15985439)
- Vecuronium Bromide inhibits the reaction [Nicotine results in decreased expression of CYP19A1 mRNA] (PMID 30959089)
- Vecuronium Bromide inhibits the reaction [Nicotine results in decreased expression of CYP19A1 protein] (PMID 30959089)
- 2-methyl-2H-pyrazole-3-carboxylic acid (2-methyl-4-o-tolylazophenyl)amide inhibits the reaction [Nicotine results in increased expression of CYP1A1 mRNA] (PMID 34171359)
- 3-(4-methylphenylsulfonyl)-2-propenenitrile inhibits the reaction [Nicotine results in increased expression of CYP1A1 mRNA] (PMID 34171359)
- Acetylcysteine inhibits the reaction [Nicotine results in increased expression of CYP1A1 mRNA] (PMID 34171359)
- Acetylcysteine inhibits the reaction [Nicotine results in increased expression of CYP1A1 protein] (PMID 34171359)
- diphenyleneiodonium inhibits the reaction [Nicotine results in increased expression of CYP1A1 mRNA] (PMID 34171359)
- SB 203580 inhibits the reaction [Nicotine results in increased expression of CYP1A1 mRNA] (PMID 34171359)
- SR 11302 inhibits the reaction [Nicotine results in increased expression of CYP1A1 mRNA] (PMID 34171359)
- CYP2A13 protein results in increased metabolism of Nicotine (PMID 22743290)
- Nicotine inhibits the reaction [[CYP2A13 protein results in increased metabolism of N'-nitrosonornicotine] which results in increased abundance of 4-hydroxy-1-(3-pyridyl)-1-butanone] (PMID 27567546)
- Nicotine inhibits the reaction [CYP2A13 protein results in increased susceptibility to Aflatoxin B1] (PMID 22743290)
- CYP2A6 exon SNP results in decreased oxidation of Nicotine (PMID 11237731)
- CYP2A6 gene mutant form results in decreased metabolism of Nicotine (PMID 10448083, 10668854)
- CYP2A6 gene mutant form results in decreased oxidation of Nicotine (PMID 20012030)
- CYP2A6 gene polymorphism affects the metabolism of and affects the abundance of Nicotine (PMID 16141602)
- CYP2A6 gene polymorphism affects the metabolism of Nicotine (PMID 11180041, 11434509, 16372023)
- CYP2A6 gene polymorphism affects the oxidation of Nicotine (PMID 10663384, 15900015)
- CYP2A6 gene polymorphism results in increased metabolism of Nicotine (PMID 17522595)
- CYP2A6 gene SNP affects the metabolism of Nicotine (PMID 29232328)
- CYP2A6 gene SNP results in decreased metabolism of Nicotine (PMID 12445030)
- CYP2A6 protein affects the metabolism of Nicotine (PMID 15980104, 23371292)
- [CYP2A6 protein affects the metabolism of Nicotine] which affects the chemical synthesis of Cotinine (PMID 23371292)
- CYP2A6 protein mutant form affects the metabolism of Nicotine (PMID 15980104)
- CYP2A6 protein results in increased metabolism of and results in decreased activity of Nicotine (PMID 10999944, 11259349, 11805739)
- CYP2A6 protein results in increased metabolism of Nicotine (PMID 10911933, 11353760, 11434509)
- CYP2A6 protein results in increased oxidation of Nicotine (PMID 11684323, 12504349, 15225612)
- CYP2B6 gene polymorphism affects the reaction [CYP2A6 protein results in increased metabolism of Nicotine] (PMID 18004205)
- Tranylcypromine inhibits the reaction [CYP2A6 protein results in increased metabolism of Nicotine] (PMID 11353760)
- [tryptamine results in decreased activity of CYP2A6 protein] which results in decreased abundance of Nicotine metabolite (PMID 22498344)
- CYP2B6 gene polymorphism affects the oxidation of Nicotine (PMID 30906561)
- CYP2B6 protein results in increased metabolism of Nicotine (PMID 12488541)
- CYP2B6 protein results in increased oxidation of Nicotine (PMID 30906561)
- [Nicotine binds to CYP3A4 promoter] which results in increased expression of CYP3A4 mRNA (PMID 12851153, 12851153)
- [Nicotine co-treated with Propylene Glycol co-treated with Glycerol co-treated with Flavoring Agents] results in increased expression of DDHD2 mRNA (PMID 28065790)
- Nicotine inhibits the reaction [Cisplatin results in increased expression of DDIT3 mRNA] (PMID 11592233)
- alpha-cobratoxin inhibits the reaction [Nicotine results in decreased expression of DHFR mRNA] (PMID 12588870)
- Mecamylamine inhibits the reaction [Nicotine results in decreased expression of DHFR mRNA] (PMID 12588870)
- Tubocurarine inhibits the reaction [Nicotine results in decreased expression of DHFR mRNA] (PMID 12588870)
- MK-886 inhibits the reaction [Nicotine results in increased expression of E2F1 protein] (PMID 20061081)
- [Nicotine results in increased expression of UBA2 protein] which results in increased sumoylation of EEF2 protein (PMID 21554491)
- AG 1879 inhibits the reaction [Nicotine results in increased phosphorylation of EGFR protein] (PMID 14569062)
- EGR1 protein inhibits the reaction [triethyl-(beta-4-stilbenoxyethyl)ammonium inhibits the reaction [Nicotine results in increased secretion of FGF2 protein]] (PMID 22198237)
- EGR1 protein promotes the reaction [Nicotine results in decreased expression of HSD11B2 mRNA] (PMID 29486207)
- EGR1 protein promotes the reaction [Nicotine results in decreased expression of HSD11B2 protein] (PMID 29486207)
- Nicotine promotes the reaction [EGR1 protein binds to FGF2 promoter] (PMID 22198237)
- triethyl-(beta-4-stilbenoxyethyl)ammonium inhibits the reaction [Nicotine promotes the reaction [EGR1 protein binds to FGF2 promoter]] (PMID 22198237)
- [triethyl-(beta-4-stilbenoxyethyl)ammonium inhibits the reaction [Nicotine promotes the reaction [EGR1 protein binds to FGF2 promoter]]] which results in decreased expression of FGF2 mRNA (PMID 22198237)
- triethyl-(beta-4-stilbenoxyethyl)ammonium inhibits the reaction [Nicotine results in increased expression of EGR1 protein] (PMID 22198237)
- Vecuronium Bromide inhibits the reaction [Nicotine results in increased expression of EGR1 mRNA] (PMID 29486207)
- Vecuronium Bromide inhibits the reaction [Nicotine results in increased expression of EGR1 protein] (PMID 29486207)
- EIF4E protein affects the reaction [Nicotine results in increased expression of MYC protein] (PMID 30836163)
- EIF4E protein affects the reaction [Nicotine results in increased expression of VEGFA protein] (PMID 30836163)
- Nicotine promotes the reaction [EIF4EBP1 protein binds to EIF4E protein] (PMID 30836163)
- [nickel chloride co-treated with Nicotine] results in increased expression of EIF4E3 mRNA (PMID 37951547)
- Nicotine results in increased expression of and results in increased phosphorylation of EIF4EBP1 protein (PMID 30836163)
- Vecuronium Bromide inhibits the reaction [Nicotine results in increased phosphorylation of ELK1 protein] (PMID 29486207)
- alpha-cobratoxin inhibits the reaction [Nicotine results in decreased expression of EML4 mRNA] (PMID 12588870)
- Mecamylamine promotes the reaction [Nicotine results in decreased expression of EML4 mRNA] (PMID 12588870)
- Tubocurarine inhibits the reaction [Nicotine results in decreased expression of EML4 mRNA] (PMID 12588870)
- alpha-cobratoxin promotes the reaction [Nicotine results in decreased expression of FEZ1 mRNA alternative form] (PMID 12588870)
- Tubocurarine promotes the reaction [Nicotine results in decreased expression of FEZ1 mRNA] (PMID 12588870)
- triethyl-(beta-4-stilbenoxyethyl)ammonium inhibits the reaction [Nicotine results in increased secretion of FGF2 protein] (PMID 22198237)
- FMO3 protein results in increased metabolism of Nicotine (PMID 12504349)
- SB 203580 inhibits the reaction [Nicotine results in increased phosphorylation of FOS protein] (PMID 34171359)
- Tubocurarine inhibits the reaction [Nicotine results in increased expression of FOS] (PMID 11425648)
- [U 0126 results in decreased activity of [MAPK1 protein co-treated with MAPK3 protein]] inhibits the reaction [Nicotine results in increased expression of FOS protein] (PMID 17003101)
- LCK protein promotes the reaction [Nicotine results in increased phosphorylation of and results in increased activity of FYN protein] (PMID 17709503)
- Nicotine results in increased phosphorylation of and results in increased activity of FYN protein (PMID 17709503)
- 5-iodo-3-((3,5-dibromo-4-hydroxyphenyl)methylene)-2-indolinone inhibits the reaction [Nicotine results in increased expression of GATA2 mRNA] (PMID 18450646)
- 5-iodo-3-((3,5-dibromo-4-hydroxyphenyl)methylene)-2-indolinone inhibits the reaction [Nicotine results in increased expression of GATA2 protein] (PMID 18450646)
- Bungarotoxins inhibits the reaction [Nicotine results in increased expression of GATA2 mRNA] (PMID 18450646)
- Bungarotoxins inhibits the reaction [Nicotine results in increased expression of GATA2 protein] (PMID 18450646)
- manumycin inhibits the reaction [Nicotine results in increased expression of GATA2 mRNA] (PMID 18450646)
- manumycin inhibits the reaction [Nicotine results in increased expression of GATA2 protein] (PMID 18450646)
- U 0126 inhibits the reaction [Nicotine results in increased expression of GATA2 mRNA] (PMID 18450646)
- U 0126 inhibits the reaction [Nicotine results in increased expression of GATA2 protein] (PMID 18450646)
- Nicotine promotes the reaction [GATA4 protein binds to SP1 protein] (PMID 24089524)
- Nicotine promotes the reaction [GATA6 protein binds to SP1 protein] (PMID 24089524)
- alpha-cobratoxin inhibits the reaction [Nicotine results in increased expression of GOLGA4 mRNA] (PMID 16949557)
- Tubocurarine inhibits the reaction [Nicotine results in increased expression of GOLGA4 mRNA] (PMID 16949557)
- [Nicotine co-treated with Propylene Glycol co-treated with Glycerol co-treated with Flavoring Agents] results in increased expression of GOSR2 mRNA (PMID 28065790)
- nuciferine inhibits the reaction [Nicotine results in increased expression of GPT protein] (PMID 25698245)
- Nicotine inhibits the reaction [aflatoxin G1 results in increased expression of H2AX protein modified form] (PMID 23907605)
- [nickel chloride co-treated with Nicotine] results in increased expression of HLA-B mRNA (PMID 37951547)
- [nickel chloride co-treated with Nicotine] results in increased expression of HLA-DQB1 mRNA (PMID 37951547)
- [nickel chloride co-treated with Nicotine] results in increased expression of HLA-DQB2 mRNA (PMID 37951547)
- [nickel chloride co-treated with Nicotine] results in increased expression of HLA-DRA mRNA (PMID 37951547)
- [nickel chloride co-treated with Nicotine] results in increased expression of HLA-DRB1 mRNA (PMID 37951547)
- [nickel chloride co-treated with Nicotine] results in increased expression of HLA-DRB5 mRNA (PMID 37951547)
- Nicotine promotes the reaction [nickel chloride results in increased expression of HLA-F mRNA] (PMID 37951547)
- 2-(2-chloro-4-iodophenylamino)-N-cyclopropylmethoxy-3,4-difluoro-5-bromobenzamide inhibits the reaction [Nicotine results in decreased expression of HSD11B2 mRNA] (PMID 29486207)
- 2-(2-chloro-4-iodophenylamino)-N-cyclopropylmethoxy-3,4-difluoro-5-bromobenzamide inhibits the reaction [Nicotine results in decreased expression of HSD11B2 protein] (PMID 29486207)
- Vecuronium Bromide inhibits the reaction [Nicotine results in decreased expression of HSD11B2 mRNA] (PMID 29486207)
- Vecuronium Bromide inhibits the reaction [Nicotine results in decreased expression of HSD11B2 protein] (PMID 29486207)
- Nicotine inhibits the reaction [nickel chloride results in increased expression of IFI27 mRNA] (PMID 37951547)
- [nickel chloride co-treated with Nicotine] results in increased expression of IFI6 mRNA (PMID 37951547)
- Nicotine inhibits the reaction [Poly I-C results in increased expression of IFIH1 mRNA] (PMID 31154625)
- Nicotine inhibits the reaction [Poly I-C results in increased expression of IFIT1 mRNA] (PMID 31154625)
- [nickel chloride co-treated with Nicotine] results in increased expression of IFITM1 mRNA (PMID 37951547)
- IRF7 protein mutant form affects the reaction [Nicotine inhibits the reaction [Poly I-C results in increased expression of IFNB1 mRNA]] (PMID 31154625)
- IRF7 protein mutant form inhibits the reaction [Nicotine inhibits the reaction [Poly I-C results in increased secretion of IFNB1 protein]] (PMID 31154625)
- Nicotine inhibits the reaction [Poly I-C results in increased expression of IFNB1 mRNA] (PMID 31154625)
- Nicotine inhibits the reaction [Poly I-C results in increased secretion of IFNB1 protein] (PMID 31154625)
- Nicotine inhibits the reaction [Lipopolysaccharides results in increased secretion of IL10 protein] (PMID 29673796)
- [Lipopolysaccharides co-treated with Nicotine] results in increased expression of IL17A mRNA (PMID 23199342)
- Resveratrol inhibits the reaction [[Lipopolysaccharides co-treated with Nicotine] results in increased expression of IL17A mRNA] (PMID 23199342)
- SIRT1 protein inhibits the reaction [[Lipopolysaccharides co-treated with Nicotine] results in increased expression of IL17A mRNA] (PMID 23199342)
- Nicotine results in increased expression of and results in increased secretion of IL1A protein (PMID 18082304)
- [Lipopolysaccharides co-treated with Nicotine] results in increased expression of IL1B mRNA (PMID 23199342)
- Nicotine inhibits the reaction [3'-O-(4-benzoyl)benzoyladenosine 5'-triphosphate results in increased secretion of IL1B protein] (PMID 29642561)
- Nicotine inhibits the reaction [Lipopolysaccharides results in increased expression of IL1B mRNA] (PMID 27766701)
- Nicotine inhibits the reaction [Lipopolysaccharides results in increased expression of IL1B protein] (PMID 20943775, 27766701)
- Nicotine results in increased expression of and results in increased secretion of IL1B protein (PMID 18082304)
- Resveratrol inhibits the reaction [[Lipopolysaccharides co-treated with Nicotine] results in increased expression of IL1B mRNA] (PMID 23199342)
- SIRT1 protein inhibits the reaction [[Lipopolysaccharides co-treated with Nicotine] results in increased expression of IL1B mRNA] (PMID 23199342)
- SIRT1 protein inhibits the reaction [[Lipopolysaccharides co-treated with Nicotine] results in increased secretion of IL1B protein] (PMID 23199342)
- Nicotine promotes the reaction [Lipopolysaccharides results in increased secretion of IL33 protein] (PMID 29673796)
- [Lipopolysaccharides co-treated with Nicotine] results in increased expression of IL6 mRNA (PMID 23199342)
- [Nicotine co-treated with Propylene Glycol co-treated with Glycerol co-treated with Flavoring Agents] results in increased secretion of IL6 protein (PMID 28065790)
- [Nicotine co-treated with Propylene Glycol co-treated with Glycerol] results in increased secretion of IL6 protein (PMID 28065790)
- Nicotine inhibits the reaction [Lipopolysaccharides results in increased expression of IL6 protein] (PMID 20943775)
- Nicotine inhibits the reaction [Lipopolysaccharides results in increased secretion of IL6 protein] (PMID 29673796)
- Nicotine results in increased expression of and results in increased secretion of IL6 protein (PMID 18082304)
- Resveratrol inhibits the reaction [[Lipopolysaccharides co-treated with Nicotine] results in increased expression of IL6 mRNA] (PMID 23199342)
- SIRT1 protein inhibits the reaction [[Lipopolysaccharides co-treated with Nicotine] results in increased expression of IL6 mRNA] (PMID 23199342)
- Nicotine results in increased expression of and results in increased secretion of IL7 protein (PMID 18082304)
- [Nicotine co-treated with Propylene Glycol co-treated with Glycerol co-treated with Flavoring Agents] results in increased expression of IQCH-AS1 mRNA (PMID 28065790)
- [nickel chloride co-treated with Nicotine] results in increased expression of IRF6 mRNA (PMID 37951547)
- Nicotine inhibits the reaction [Poly I-C results in increased expression of IRF7 mRNA] (PMID 31154625)
